Glycolysis in Shewanella denitrificans (strain OS217 / ATCC BAA-1090 / DSM 15013)

Class: Carbohydrate degradation

Sub-pathway: D-glyceraldehyde 3-phosphate and glycerone phosphate from D-glucose
Step 2 of 4: Glucose-6-phosphate isomerase, gene pgi (Sden_2735), UniProt Q12KL2, EC 5.3.1.9
  alpha-D-glucose 6-phosphate = beta-D-fructose 6-phosphate [RHEA:11816]
  Location: Cytoplasm
  Evidence for the pathway: by sequence model

Sub-pathway: D-glyceraldehyde 3-phosphate from glycerone phosphate
Step 1 of 1: Triosephosphate isomerase, gene tpiA (Sden_1003), UniProt Q12QI5, EC 5.3.1.1
  D-glyceraldehyde 3-phosphate = dihydroxyacetone phosphate [RHEA:18585]
  Location: Cytoplasm
  Function: Involved in the gluconeogenesis. Catalyzes stereospecifically the conversion of dihydroxyacetone phosphate (DHAP) to D-glyceraldehyde-3-phosphate (G3P).
  Evidence for the pathway: by sequence model

Sub-pathway: pyruvate from D-glyceraldehyde 3-phosphate
Step 2 of 5: Phosphoglycerate kinase, gene pgk (Sden_1085), UniProt Q12QA3, EC 2.7.2.3
  (2R)-3-phosphoglycerate + ATP = (2R)-3-phospho-glyceroyl phosphate + ADP [RHEA:14801]
  Location: Cytoplasm
  Evidence for the pathway: by sequence model
Step 3 of 5: 2,3-bisphosphoglycerate-independent phosphoglycerate mutase, gene gpmI (Sden_3698), UniProt Q12HV5, EC 5.4.2.12
  (2R)-2-phosphoglycerate = (2R)-3-phosphoglycerate [RHEA:15901]
  Cofactors: Mn(2+)
  Function: Catalyzes the interconversion of 2-phosphoglycerate and 3-phosphoglycerate.
  Evidence for the pathway: by sequence model
Step 4 of 5: Enolase, gene eno (Sden_1196), UniProt Q12PZ4, EC 4.2.1.11
  (2R)-2-phosphoglycerate = phosphoenolpyruvate + H2O [RHEA:10164]
  Cofactors: Mg(2+)
  Location: Cytoplasm. Secreted. Cell surface
  Function: Catalyzes the reversible conversion of 2-phosphoglycerate (2-PG) into phosphoenolpyruvate (PEP). It is essential for the degradation of carbohydrates via glycolysis.
  Evidence for the pathway: by sequence model
